Proposed metabolic pathway for silybin biosynthesis
Bioconversion of Callus-Produced Precursors to Silymarin Derivatives in Silybum marianum Leaves for the Production of Bioactive Compounds. Dina Gad, et al. Int J Mol Sci. 2021 Feb;22(4):2149. PMC7926748, Figure 9

Proposed metabolic pathway for silybin biosynthesis. Callus extract contains dicaffeoylquinic acid (S. marianum callus components), which is converted to caffeoyl-CoA that further metabolizes to either taxifolin or coniferyl alcohol. Both taxifolin and coniferyl alcohol are combined for synthesis of silymarin compounds.

Possible Homo sapiens genes, matched automatically to the figure's text: LYST, ACADL, CAD, COMT
